SSH1: pathway-derived functional interactions
Reactome functional interaction network. Organism: Homo sapiens.

- SSH1 acts on [activation] CFL1.
- SSH1 is acted on by [activation] CXCL12, CXCR4.
- SSH1 is functionally linked, without direction, to [same complex] FGF1, FGFR2, GRB2.